Occurrence, Kidney toxicity leads to Increased, Kidney Failure
Key event relationship 2648, AOP-Wiki
Upstream event: Occurrence, Kidney toxicity
Downstream event: Increased, Kidney Failure

Part of:
- Kidney failure induced by inhibition of mitochondrial electron transfer chain through apoptosis, inflammation and oxidative stress pathways (AOP 447)